Class: nuclear hormone receptor

Members:
COUP-TF1: NR2F1 (nuclear receptor subfamily 2 group F member 1)
COUP-TF2: NR2F2 (nuclear receptor subfamily 2 group F member 2)
V-erbA-related gene: NR2F6 (nuclear receptor subfamily 2 group F member 6)

Target family: 2F. COUP-TF-like receptors